probable binding protein component of ABC transporter (PA4913)

Organism: Pseudomonas aeruginosa PAO1
Location: Periplasmic
General function: amino acid transport

Gene Ontology
Component: outer membrane-bounded periplasmic space
Process: amino acid transport